Prostaglandin biosynthesis: steps and enzymes across species

Class: Lipid metabolism. Curated in 17 organisms.

Members:
- Prostaglandin G/H synthase 2 (EC 1.14.99.1), 10 proteins: (5Z,8Z,11Z,14Z)-eicosatetraenoate + AH2 + 2 O2 = prostaglandin H2 + A + H2O; (5Z,8Z,11Z,14Z)-eicosatetraenoate + 2 O2 = prostaglandin G2; prostaglandin G2 + AH2 = prostaglandin H2 + A + H2O; (5Z,8Z,11Z,14Z,17Z)-eicosapentaenoate + 2 O2 = prostaglandin G3; prostaglandin G3 + AH2 = prostaglandin H3 + A + H2O; (8Z,11Z,14Z)-eicosatrienoate + 2 O2 = prostaglandin G1; prostaglandin G1 + AH2 = prostaglandin H1 + A + H2O; 2-(5Z,8Z,11Z,14Z)-eicosatetraenoyl-sn-glycero-3-phosphoethanolamine + 2 O2 = 2-(prostaglandin G2)-sn-glycero-3-phosphoethanolamine; 2-(prostaglandin G2)-sn-glycero-3-phosphoethanolamine + AH2 = 2-(prostaglandin H2)-sn-glycero-3-phosphoethanolamine + A + H2O; 2-(5Z,8Z,11Z,14Z)-eicosatetraenoyl-sn-glycero-3-phosphocholine + 2 O2 = 2-(prostaglandin G2)-sn-glycero-3-phosphocholine; 2-(prostaglandin G2)-sn-glycero-3-phosphocholine + AH2 = 2-(prostaglandin H2)-sn-glycero-3-phosphocholine + A + H2O; (15S)-hydroperoxy-(5Z,8Z,11Z,13E)-eicosatetraenoate + AH2 = (15S)-hydroxy-(5Z,8Z,11Z,13E)-eicosatetraenoate + A + H2O; 2-(5Z,8Z,11Z,14Z)-eicosatetraenoyl-sn-glycero-3-phosphocholine + AH2 + O2 = 2-[(15S)-hydroxy-(5Z,8Z,11Z,13E)-eicosatetraenoyl]-sn-glycero-3-phosphocholine + A + H2O; 2-(5Z,8Z,11Z,14Z)-eicosatetraenoyl-sn-glycero-3-phosphocholine + AH2 + O2 = 2-[(15R)-hydroxy-(5Z,8Z,11Z,13E)-eicosatetraenoyl]-sn-glycero-3-phosphocholine + A + H2O; 2-(5Z,8Z,11Z,14Z)-eicosatetraenoyl-sn-glycero-3-phosphocholine + AH2 + O2 = 2-[(11R)-hydroxy-(5Z,8Z,12E,14Z)-eicosatetraenoyl]-sn-glycero-3-phosphocholine + A + H2O; (9Z,12Z)-octadecadienoate + AH2 + O2 = 9-hydroxy-(10E,12Z)-octadecadienoate + A + H2O; (9Z,12Z)-octadecadienoate + AH2 + O2 = 13-hydroxy-(9Z,11E)-octadecadienoate + A + H2O; (5Z,8Z,11Z,14Z)-eicosatetraenoate + AH2 + O2 = (15R)-hydroxy-(5Z,8Z,11Z,13E)-eicosatetraenoate + A + H2O; (5Z,8Z,11Z,14Z)-eicosatetraenoate + AH2 + O2 = (11R)-hydroxy-(5Z,8Z,12E,14Z)-eicosatetraenoate + A + H2O; (5Z,8Z,11Z,14Z,17Z)-eicosapentaenoate + AH2 + O2 = (11R)-hydroxy-(5Z,8Z,12E,14Z,17Z)-eicosapentaenoate + A + H2O; (5Z,8Z,11Z,14Z,17Z)-eicosapentaenoate + AH2 + O2 = (18S)-hydroxy-(5Z,8Z,11Z,14Z,16E)-eicosapentaenoate + A + H2O; (5Z,8Z,11Z,14Z,17Z)-eicosapentaenoate + AH2 + O2 = (18R)-hydroxy-(5Z,8Z,11Z,14Z,16E)-eicosapentaenoate + A + H2O; (5Z,8Z,11Z,14Z,17Z)-eicosapentaenoate + AH2 + O2 = (15R)-hydroxy-(5Z,8Z,11Z,13E,17Z)-eicosapentaenoate + A + H2O; (5Z,8Z,11Z,14Z,17Z)-eicosapentaenoate + AH2 + O2 = (15S)-hydroxy-(5Z,8Z,11Z,13E,17Z)-eicosapentaenoate + A + H2O; (7Z,10Z,13Z,16Z,19Z)-docosapentaenoate + AH2 + O2 = 13R-hydroxy-(7Z,10Z,14E,16Z,19Z)-docosapentaenoate + A + H2O; (4Z,7Z,10Z,13Z,16Z,19Z)-docosahexaenoate + AH2 + O2 = 13-hydroxy-(4Z,7Z,10Z,14E,16Z,19Z)-docosahexaenoate + A + H2O; (5S)-hydroxy-(6E,8Z,11Z,14Z)-eicosatetraenoate + AH2 + O2 = (5S,15R)-dihydroxy-(6E,8Z,11Z,13E)-eicosatetraenoate + A + H2O; (4Z,7Z,10Z,13Z,16Z,19Z)-docosahexaenoate + AH2 + O2 = 17R-hydroxy-(4Z,7Z,10Z,13Z,15E,19Z)-docosahexaenoate + A + H2O; (5S)-hydroxy-(6E,8Z,11Z,14Z)-eicosatetraenoate + AH2 + O2 = (5S,15S)-dihydroxy-(6E,8Z,11Z,13E)-eicosatetraenoate + A + H2O; (5S)-hydroxy-(6E,8Z,11Z,14Z)-eicosatetraenoate + AH2 + O2 = (5S,11R)-dihydroxy-(6E,8Z,12E,14Z)-eicosatetraenoate + A + H2O; 2-(5Z,8Z,11Z,14Z-eicosatetraenoyl)-glycerol + 2 O2 = 2-glyceryl-prostaglandin G2; 2-glyceryl-prostaglandin G2 + AH2 = 2-glyceryl-prostaglandin H2 + A + H2O; (5Z,8Z,11Z,14Z)-eicosatetraenoate + O2 = (15R)-hydroperoxy-(5Z,8Z,11Z,13E)-eicosatetraenoate; (5Z,8Z,11Z,14Z)-eicosatetraenoate + O2 = 11R-hydroperoxy-(5Z,8Z,12E,14Z)-eicosatetraenoate; (9Z,12Z)-octadecadienoate + AH2 + O2 = (9R)-hydroxy-(10E,12Z)-octadecadienoate + A + H2O; (9Z,12Z)-octadecadienoate + AH2 + O2 = (9S)-hydroxy-(10E,12Z)-octadecadienoate + A + H2O; (9Z,12Z)-octadecadienoate + AH2 + O2 = (13S)-hydroxy-(9Z,11E)-octadecadienoate + A + H2O; (9Z,12Z)-octadecadienoate + AH2 + O2 = (13R)-hydroxy-(9Z,11E)-octadecadienoate + A + H2O
- Prostaglandin E synthase 3 (EC 5.3.99.3), 8 proteins: prostaglandin H2 = prostaglandin E2
- Cytosolic phospholipase A2 (EC 3.1.1.4, 3.1.1.5), 7 proteins: a 1,2-diacyl-sn-glycero-3-phosphocholine + H2O = a 1-acyl-sn-glycero-3-phosphocholine + a fatty acid + H(+); a 1-O-alkyl-2-acyl-sn-glycero-3-phosphocholine + H2O = a 1-O-alkyl-sn-glycero-3-phosphocholine + a fatty acid + H(+); a 1-acyl-sn-glycero-3-phosphocholine + H2O = sn-glycerol 3-phosphocholine + a fatty acid + H(+); 1-hexadecanoyl-2-(5Z,8Z,11Z,14Z-eicosatetraenoyl)-sn-glycero-3-phosphocholine + H2O = 1-hexadecanoyl-sn-glycero-3-phosphocholine + (5Z,8Z,11Z,14Z)-eicosatetraenoate + H(+); 1,2-di-(5Z,8Z,11Z,14Z-eicosatetraenoyl)-sn-glycero-3-phosphocholine + H2O = 1-(5Z,8Z,11Z,14Z-eicosatetraenoyl)-sn-glycero-3-phosphocholine + (5Z,8Z,11Z,14Z)-eicosatetraenoate + H(+); 1-octadecanoyl-2-(5Z,8Z,11Z,14Z-eicosatetraenoyl)-sn-glycero-3-phosphocholine + H2O = 1-octadecanoyl-sn-glycero-3-phosphocholine + (5Z,8Z,11Z,14Z)-eicosatetraenoate + H(+); 1-hexadecanoyl-2-(9Z,12Z-octadecadienoyl)-sn-glycero-3-phosphocholine + H2O = (9Z,12Z)-octadecadienoate + 1-hexadecanoyl-sn-glycero-3-phosphocholine + H(+); 1-octadecanoyl-2-(9Z,12Z,15Z-octadecatrienoyl)-sn-glycero-3-phosphocholine + H2O = (9Z,12Z,15Z)-octadecatrienoate + 1-octadecanoyl-sn-glycero-3-phosphocholine + H(+); 1-(5Z,8Z,11Z,14Z-eicosatetraenoyl)-2-hexadecanoyl-sn-glycero-3-phosphocholine + H2O = 1-(5Z,8Z,11Z,14Z-eicosatetraenoyl)-sn-glycero-3-phosphocholine + hexadecanoate + H(+); 1-O-hexadecyl-2-(5Z,8Z,11Z,14Z)-eicosatetraenoyl-sn-glycero-3-phosphocholine + H2O = 1-O-hexadecyl-sn-glycero-3-phosphocholine + (5Z,8Z,11Z,14Z)-eicosatetraenoate + H(+); 1,2-di-(9Z-octadecenoyl)-sn-glycero-3-phospho-(1'-sn-glycerol) + H2O = 1-(9Z-octadecenoyl)-sn-glycero-3-phospho-(1'-sn-glycerol) + (9Z)-octadecenoate + H(+); 1-octadecanoyl-2-(5Z,8Z,11Z,14Z-eicosatetraenoyl)-sn-glycero-3-phosphate + H2O = 1-octadecanoyl-sn-glycero-3-phosphate + (5Z,8Z,11Z,14Z)-eicosatetraenoate + H(+); 1-hexadecanoyl-sn-glycero-3-phosphocholine + H2O = sn-glycerol 3-phosphocholine + hexadecanoate + H(+); 2-(prostaglandin E2)-sn-glycero-3-phosphoethanolamine + H2O = sn-glycero-3-phosphoethanolamine + prostaglandin E2 + H(+); 2-[(15S)-hydroxy-(5Z,8Z,11Z,13E)-eicosatetraenoyl]-sn-glycero-3-phosphocholine + H2O = (15S)-hydroxy-(5Z,8Z,11Z,13E)-eicosatetraenoate + sn-glycerol 3-phosphocholine + H(+); 2-[(15R)-hydroxy-(5Z,8Z,11Z,13E)-eicosatetraenoyl]-sn-glycero-3-phosphocholine + H2O = (15R)-hydroxy-(5Z,8Z,11Z,13E)-eicosatetraenoate + sn-glycerol 3-phosphocholine + H(+); 2-(prostaglandin E2)-sn-glycero-3-phosphocholine + H2O = prostaglandin E2 + sn-glycerol 3-phosphocholine + H(+); 2-[(11R)-hydroxy-(5Z,8Z,12E,14Z)-eicosatetraenoyl]-sn-glycero-3-phosphocholine + H2O = (11R)-hydroxy-(5Z,8Z,12E,14Z)-eicosatetraenoate + sn-glycerol 3-phosphocholine + H(+); 1-(5Z,8Z,11Z,14Z-eicosatetraenoyl)-2-O-hexadecyl-sn-glycero-3-phosphocholine + H2O = 2-O-hexadecyl-sn-glycero-3-phosphocholine + (5Z,8Z,11Z,14Z)-eicosatetraenoate + H(+); 1-octadecanoyl-2-(5Z,8Z,11Z,14Z-eicosatetraenoyl)-sn-glycero-3-phosphocholine + glycerol = 1-(5Z,8Z,11Z,14Z-eicosatetraenoyl)-glycerol + 1-octadecanoyl-sn-glycero-3-phosphocholine; 1-octadecanoyl-2-(9Z,12Z,15Z-octadecatrienoyl)-sn-glycero-3-phosphocholine + glycerol = 1-(9Z,12Z,15Z-octadecatrienoyl)-glycerol + 1-octadecanoyl-sn-glycero-3-phosphocholine
- Prostaglandin E synthase (EC 5.3.99.3, 1.11.1.-, 2.5.1.18), 7 proteins: prostaglandin H2 = prostaglandin E2; 2-glyceryl-prostaglandin H2 = 2-glyceryl-prostaglandin E2; prostaglandin G2 = (15S)-15-hydroperoxy-prostaglandin E2; 1-chloro-2,4-dinitrobenzene + glutathione = 2,4-dinitrophenyl-S-glutathione + chloride + H(+); (5S)-hydroperoxy-(6E,8Z,11Z,14Z)-eicosatetraenoate + 2 glutathione = (5S)-hydroxy-(6E,8Z,11Z,14Z)-eicosatetraenoate + glutathione disulfide + H2O; prostaglandin H3 = prostaglandin E3
- Prostaglandin G/H synthase 1 (EC 1.14.99.1), 7 proteins: (5Z,8Z,11Z,14Z)-eicosatetraenoate + AH2 + 2 O2 = prostaglandin H2 + A + H2O; (5Z,8Z,11Z,14Z)-eicosatetraenoate + 2 O2 = prostaglandin G2; prostaglandin G2 + AH2 = prostaglandin H2 + A + H2O; (9Z,12Z)-octadecadienoate + AH2 + O2 = (9R)-hydroxy-(10E,12Z)-octadecadienoate + A + H2O; (9Z,12Z)-octadecadienoate + AH2 + O2 = (9S)-hydroxy-(10E,12Z)-octadecadienoate + A + H2O; (9Z,12Z)-octadecadienoate + AH2 + O2 = (13S)-hydroxy-(9Z,11E)-octadecadienoate + A + H2O; (9Z,12Z)-octadecadienoate + AH2 + O2 = (13R)-hydroxy-(9Z,11E)-octadecadienoate + A + H2O
- Prostaglandin E synthase 2 (EC 5.3.99.3), 5 proteins: prostaglandin H2 = prostaglandin E2; prostaglandin H2 = (12S)-hydroxy-(5Z,8E,10E)-heptadecatrienoate + malonaldehyde
- 9,11-endoperoxide prostaglandin H2 reductase (EC 1.1.1.-), 3 proteins: prostaglandin F2alpha + NADP(+) = prostaglandin H2 + NADPH + H(+)
